MNXR160496: Formation of 1-Arachidonoyl-Sn-Glycero-3-Phosphoethanolamine by Phospholipase A2

Reaction: phosphatidylethanolamine (MNXM115) + H2O (WATER) = 1-arachidonoyl-sn-glycero-3-phosphoethanolamine (MNXM32717) + R total 2 position (MNXM739609)
Not balanced or not checked.
Compounds:
- phosphatidylethanolamine (MNXM115; chebi:16038), C7H12NO8P*2, charge 0, SMILES [*]C(=O)OCC(COP(=O)(O)OCCN)OC([*])=O
- H2O (WATER; mnx:WATER), H2O, charge 0, SMILES [H]O[H]
- 1-arachidonoyl-sn-glycero-3-phosphoethanolamine (MNXM32717; chebi:64395), C25H44NO7P, charge 0, SMILES CCCCC/C=C\C/C=C\C/C=C\C/C=C\CCCC(=O)OC[C@@H](O)COP(=O)(O)OCCN
- R total 2 position (MNXM739609; biggM:Rtotal2), CO2*, charge -1, SMILES [*]C(=O)[O-]

The same reaction in each source database:
- BiGG PEAR_HSPLA2 (Formation of 1-Arachidonoyl-Sn-Glycero-3-Phosphoethanolamine by Phospholipase A2): H+ + R total 2 position + 1-Arachidonoyl-Sn-Glycero-3-Phosphoethanolamine = H2O H2O + Phosphatidylethanolamine (homo sapiens)
